cupric chloride
Oreochromis niloticus, Comparative Toxicogenomics Database, MeSH C029892

Cupric chloride results in increased expression of protein:
- ADA2A, ALLC, CAT, CDC37L1, CEBPB, COX2, CYP1A1, DHRS3, FABP3, GH1, HORMAD1, IL1A, NR1I2, PHYHD1, PPP4R2A, RAB14, RPLP0, RX3, SELENBP1, STAT3, SUMO-1, TACC1, TPM3, UCP2A, ZIC1 (PMID 19616320)

Cupric chloride results in decreased expression of protein:
- ACTB1, APOB, BMI1A, DBT, EEF1A1L1, EEF1G, GNA11, GOLGA5, IDH1, KRT9, PSMB7, RBJ, ZFP60, ZNF547 (PMID 19616320)

Cupric chloride results in increased expression of mRNA:
- BAX, CASP3A, CASP9, MT2, TNFB (PMID 35182770)
- COX2, GH1, IL1A (PMID 19616320)

Cupric chloride results in decreased expression of mRNA:
- ACTB1, CYP1A1, SUMO-1 (PMID 19616320)

Interactions in context:
- beta-Glucans inhibits the reaction [cupric chloride results in increased expression of BAX mRNA] (PMID 35182770)
- beta-Glucans inhibits the reaction [cupric chloride results in increased expression of CASP3 mRNA] (PMID 35182770)
- beta-Glucans inhibits the reaction [cupric chloride results in increased expression of CASP9 mRNA] (PMID 35182770)
- SLC25A37 protein results in increased transport of cupric chloride (PMID 29305420)
- beta-Glucans inhibits the reaction [cupric chloride results in increased expression of TNFB mRNA] (PMID 35182770)

Effects on cell and tissue processes:
- beta-Glucans inhibits the reaction [cupric chloride results in increased glutathione metabolic process], in B-Lymphocytes, Phagocytes (PMID 35182770)
- beta-Glucans inhibits the reaction [[cupric chloride results in increased glutathione metabolic process] which results in increased oxidation of Glutathione], in B-Lymphocytes, Phagocytes (PMID 35182770)
- cupric chloride results in increased glutathione metabolic process, in B-Lymphocytes, Phagocytes (PMID 35182770)
- [cupric chloride results in increased glutathione metabolic process] which results in increased oxidation of Glutathione, in B-Lymphocytes, Phagocytes (PMID 35182770)
- beta-Glucans inhibits the reaction [cupric chloride results in increased negative regulation of mitochondrial membrane potential], in B-Lymphocytes, Phagocytes (PMID 35182770)
- cupric chloride results in increased negative regulation of mitochondrial membrane potential, in B-Lymphocytes, Phagocytes (PMID 35182770)
- beta-Glucans inhibits the reaction [cupric chloride results in increased negative regulation of phagocytosis], in B-Lymphocytes, Phagocytes (PMID 35182770)
- cupric chloride results in increased negative regulation of phagocytosis, in B-Lymphocytes, Phagocytes (PMID 35182770)
- beta-Glucans inhibits the reaction [cupric chloride results in increased positive regulation of apoptotic process], in B-Lymphocytes, Phagocytes (PMID 35182770)
- cupric chloride results in increased positive regulation of apoptotic process, in B-Lymphocytes, Phagocytes (PMID 35182770)
- beta-Glucans inhibits the reaction [cupric chloride inhibits the reaction [Lipopolysaccharides results in increased positive regulation of nitric oxide biosynthetic process]], in B-Lymphocytes, Phagocytes (PMID 35182770)
- cupric chloride inhibits the reaction [Lipopolysaccharides results in increased positive regulation of nitric oxide biosynthetic process], in B-Lymphocytes, Phagocytes (PMID 35182770)
- cupric chloride results in increased positive regulation of reactive oxygen species biosynthetic process, in B-Lymphocytes, Phagocytes (PMID 35182770)
